SULT1B1
Organism: Homo sapiens
Identifier: O43704
Protein name: Sulfotransferase 1B1

Regulation collected from pathway and interaction resources:
- AR (Androgen receptor) regulates transcription of SULT1B1 [HTRIdb; PMID 20610535]
- FOXP3 (Forkhead box protein P3) regulates transcription of SULT1B1 [HTRIdb; PMID 20554955]
- Binding partners, no direction known: SULT2A1 [HuRI, IntAct; PMID 25416956, 32296183]; SULT2B1 [HINT, HuRI, IntAct; PMID 25910212, 25416956, 32296183]

Intercellular roles and location: intracellular